One subsystem of iAM_Pv461, a genome-scale metabolic model of Plasmodium vivax Sal-1: 1 reaction and 1 gene.
The model file names no subsystems; reactions are grouped by the subsystem or pathway that their identifiers have in BiGG, VMH, KEGG or MetaCyc, so a group may be only a fragment of its pathway.

reaction | equation | compartment | EC | gene rule | PMID
Acetoacetyl CoA reductase | Acetoacetyl-CoA + H+ + NADPH <=> (R)-3-Hydroxybutyryl-CoA + NADP+ | cytosol | 1.1.1.36 | PVX_114410 | -

Subsystem: PHB byosynthesis